EC 2.3.1.86, fatty-acyl-CoA synthase (SABIO-RK enzyme)
Other names: acyl-CoA:malonyl-CoA C-acyltransferase (decarboxylating, oxoacyl- and enoyl- reducing); yeast fatty acid synthase
Class: Transferases > Acyltransferases > Acyltransferases

Reactions measured:
- Acetyl-CoA + Holo-[acyl-carrier protein] <-> Coenzyme A + Acetyl-[acyl-carrier protein]
- Malonyl-CoA + Holo-[acyl-carrier protein] <-> Coenzyme A + Malonyl-[acyl-carrier protein]
- Malonyl-[acyl-carrier protein] + Acetyl-[acyl-carrier protein] <-> CO2 + Holo-[acyl-carrier protein] + Acetoacetyl-[acp]
- NAD+ + Butyryl-[acp] <-> NADH + H+ + But-2-enoyl-[acyl-carrier protein]
- NADP+ + (3R)-3-Hydroxybutanoyl-[acyl-carrier protein] <-> H+ + NADPH + Acetoacetyl-[acp]
- NADP+ + (3R)-3-Hydroxydecanoyl-[acyl-carrier protein] <-> H+ + NADPH + 3-Oxodecanoyl-[acp]
- (3R)-3-Hydroxydecanoyl-[acyl-carrier protein] <-> H2O + trans-Dec-2-enoyl-[acp]
- NADP+ + (3R)-3-Hydroxyoctanoyl-[acyl-carrier protein] <-> H+ + NADPH + 3-Oxooctanoyl-[acp]
- (3R)-3-Hydroxyoctanoyl-[acyl-carrier protein] <-> H2O + trans-Oct-2-enoyl-[acp]
- NADP+ + (3R)-3-Hydroxypalmitoyl-[acyl-carrier protein] <-> H+ + NADPH + 3-Oxohexadecanoyl-[acp]
- (3R)-3-Hydroxypalmitoyl-[acyl-carrier protein] <-> H2O + trans-Hexadec-2-enoyl-[acp]
- NADP+ + (3R)-3-Hydroxytetradecanoyl-[acyl-carrier protein] <-> H+ + NADPH + 3-Oxotetradecanoyl-[acp]
- (3R)-3-Hydroxytetradecanoyl-[acyl-carrier protein] <-> H2O + trans-Tetradec-2-enoyl-[acp]
- NAD+ + Dodecanoyl-[acyl-carrier protein] <-> NADH + H+ + trans-Dodec-2-enoyl-[acp]
- Malonyl-[acyl-carrier protein] + Dodecanoyl-[acyl-carrier protein] <-> CO2 + Holo-[acyl-carrier protein] + 3-Oxotetradecanoyl-[acp]
- Malonyl-[acyl-carrier protein] + Butyryl-[acp] <-> CO2 + Holo-[acyl-carrier protein] + 3-Oxohexanoyl-[acp]
- NADP+ + (R)-3-Hydroxyhexanoyl-[acp] <-> H+ + NADPH + 3-Oxohexanoyl-[acp]
- (R)-3-Hydroxyhexanoyl-[acp] <-> H2O + trans-Hex-2-enoyl-[acp]
- NAD+ + Hexanoyl-[acp] <-> NADH + H+ + trans-Hex-2-enoyl-[acp]
- Malonyl-[acyl-carrier protein] + Hexanoyl-[acp] <-> CO2 + Holo-[acyl-carrier protein] + 3-Oxooctanoyl-[acp]
- NAD+ + Octanoyl-[acp] <-> NADH + H+ + trans-Oct-2-enoyl-[acp]
- Malonyl-[acyl-carrier protein] + Octanoyl-[acp] <-> CO2 + Holo-[acyl-carrier protein] + 3-Oxodecanoyl-[acp]
- NAD+ + Decanoyl-[acp] <-> NADH + H+ + trans-Dec-2-enoyl-[acp]
- Malonyl-[acyl-carrier protein] + Decanoyl-[acp] <-> CO2 + Holo-[acyl-carrier protein] + 3-Oxododecanoyl-[acp]
- NADP+ + (R)-3-Hydroxydodecanoyl-[acp] <-> H+ + NADPH + 3-Oxododecanoyl-[acp]
- (R)-3-Hydroxydodecanoyl-[acp] <-> H2O + trans-Dodec-2-enoyl-[acp]
- NAD+ + Tetradecanoyl-[acp] <-> NADH + H+ + trans-Tetradec-2-enoyl-[acp]
- Malonyl-[acyl-carrier protein] + Tetradecanoyl-[acp] <-> CO2 + Holo-[acyl-carrier protein] + 3-Oxohexadecanoyl-[acp]
- NAD+ + Hexadecanoyl-[acp] <-> NADH + H+ + trans-Hexadec-2-enoyl-[acp]
- H+ + 2n NADPH + Acetyl-CoA + n Malonyl-CoA <-> 2n NADP+ + n+1 Coenzyme A + n CO2 + Long-chain fatty acid
- 2n H+ + 2n NADPH + Acetyl-CoA + n Malonyl-CoA <-> n H2O + 2n NADP+ + n Coenzyme A + n CO2 + Long-chain acyl-CoA
- H+ + 2n NADPH + n Malonyl-CoA + Butanoyl-CoA <-> 2n NADP+ + n+1 Coenzyme A + n CO2 + Long-chain fatty acid
- H+ + 2n NADPH + n Malonyl-CoA + Propanoyl-CoA <-> 2n NADP+ + n+1 Coenzyme A + n CO2 + Long-chain fatty acid
- H+ + 2n NADPH + n Malonyl-CoA + Hexanoyl-CoA <-> 2n NADP+ + n+1 Coenzyme A + n CO2 + Long-chain fatty acid
- H+ + 2n NADPH + n Malonyl-CoA + Octanoyl-CoA <-> 2n NADP+ + n+1 Coenzyme A + n CO2 + Long-chain fatty acid